Pathway‐extended gene expression signatures integrate novel biomarkers that improve predictions of patient responses to kinase inhibitors
Pathway‐extended gene expression signatures integrate novel biomarkers that improve predictions of patient responses to kinase inhibitors. Ashis J. Bagchee‐Clark, et al. MedComm (2020). 2020 Dec;1(3):311-327. PMC8491218, F1

Procedure for pathway gene selection. An initial set of genes with known associations to a particular TKI (here, we show a subset of sorafenib‐related genes) are selected and then evaluated by MFA, which was used to find a correlation between cell line drug sensitivity (GI50) and the GE or CN of these genes in those cell lines (left). MFA correlation circles visualize these relationships (bottom). The gene list is extended, using pathway and interaction databases (i.e. PathwayCommons) to find genes related to curated genes which showed MFA correlation to GI50 (one‐node distant genes; middle‐left). The list is extended again from the MFA‐correlating one‐node distant genes (two‐node distant genes; middle‐right). All curated and extended genes which showed an MFA correlation were then used as features to generate a final predictive SVM gene signature for the evaluated TKI (right). Genes within the best performing sorafenib signature are indicated in thick borders (black for curated genes; purple for pathway‐extended genes)

Possible Homo sapiens genes, matched automatically to the figure's text: RET, ABCC2, PAX4, AFP, ANK2, LCOR, TTN, WNT2, GPC4, TPM1, AGO2
